2,4-Diaminotoluene (cpd10100) in ModelSEED biochemistry

formula C7H10N2, charge 0, mass 122.0; SMILES Cc1ccc(N)cc1N; InChIKey VOZKAJLKRJDJLL-UHFFFAOYSA-N

KEGG C14401

Formed in:
- 3 NADH + 3 H+ + 2-Amino-4-nitrotoluene => 2 H2O + 3 NAD + 2,4-Diaminotoluene (rxn16092, EC 1.7.1.-)
- 3 NADH + 3 H+ + 4-Amino-2-nitrotoluene => 2 H2O + 3 NAD + 2,4-Diaminotoluene (rxn16097, EC 1.7.1.-)
- 3 NADPH + 3 H+ + 2-Amino-4-nitrotoluene => 2 H2O + 3 NADP + 2,4-Diaminotoluene (rxn16102, EC 1.7.1.-)
- 3 NADPH + 3 H+ + 4-Amino-2-nitrotoluene => 2 H2O + 3 NADP + 2,4-Diaminotoluene (rxn16105, EC 1.7.1.-)